A biochemical reaction

## Equation
Formate + ATP + 1-(5'-Phosphoribosyl)-5-amino-4-imidazolecarboxamide <=> ADP + Orthophosphate + 1-(5'-Phosphoribosyl)-5-formamido-4-imidazolecarboxamide

## Compounds
- ATP (C00002, C10H16N5O13P3)
- ADP (C00008, C10H15N5O10P2)
- Orthophosphate (C00009, H3PO4)
- Formate (C00058, CH2O2)
- 1-(5'-Phosphoribosyl)-5-amino-4-imidazolecarboxamide (C04677, C9H15N4O8P)
- 1-(5'-Phosphoribosyl)-5-formamido-4-imidazolecarboxamide (C04734, C10H15N4O9P)

## Substrate-product pairs
- ATP / ADP (RC00002)
- 1-(5'-Phosphoribosyl)-5-amino-4-imidazolecarboxamide / 1-(5'-Phosphoribosyl)-5-formamido-4-imidazolecarboxamide (RC00263)
- Formate / 1-(5'-Phosphoribosyl)-5-formamido-4-imidazolecarboxamide (RC00323)

## Pathways
- Purine metabolism (map00230)
- Metabolic pathways (map01100)
- Biosynthesis of secondary metabolites (map01110)

## Modules
- De novo purine biosynthesis, PRPP + glutamine => IMP (M00048)

This reaction is formate:5-amino-1-(5-phospho-D-ribosyl)imidazole-4-carboxamide ligase (ADP-forming).
KEGG reaction R06975
Also called: 5-formaminoimidazole-4-carboxamide-1-beta-D-ribofuranosyl 5'-monophosphate synthetase

## Enzymes
- formate---phosphoribosylaminoimidazolecarboxamide ligase (EC 6.3.4.23)

## Orthologs
- 5-formaminoimidazole-4-carboxamide-1-(beta)-D-ribofuranosyl 5'-monophosphate synthetase (purP, K06863)

## Comment
- purP

## Cross-references
- RHEA: 24839
